# Dopamine <=> Mescaline
KEGG reaction R08444

## Equation
Dopamine <=> Mescaline

## Compounds
- Dopamine (C03758, C8H11NO2)
- Mescaline (C06546, C11H17NO3)

## Substrate-product pairs
- Dopamine / Mescaline (RC02203)

## Pathways
- Isoquinoline alkaloid biosynthesis (map00950)

## Comment
- multi-step reaction (hydroxylation and methyltransfer x3)
- incomplete reaction
